Drug group: Bromocriptine
KEGG drug group DG00452

[Class]
Neuropsychiatric agent
DG01472  Dopamine agonist
DG01468  Dopamine D2-receptor agonist
DG01964  Ergot alkaloid
DG01967  Antiparkinson agent
Metabolizing enzyme substrate
DG01633  CYP3A/CYP3A4 substrate
DG02913  CYP3A4 substrate
Metabolizing enzyme inhibitor
DG02852  CYP3A/CYP3A4 inhibitor
DG01522  CYP3A4 inhibitor

[Members]
D03165  Bromocriptine (USAN/INN)
D00780  Bromocriptine mesylate (USP); Bromocriptine mesilate (JP19)  <JP/US>

[Comment]
ATC code: G02CB01 N04BC01
